The brain‐targeting and therapeutic mechanism of T+A@Glu‐NPs against glioma
PMC11672279

Candidate Homo sapiens genes, from OCR of the figure and alias matching: BRD4, NPS, NOTCH1
